Pathway: hydrogen sulfide biosynthesis
Organism: Rhizobium rhizogenes (strain K84 / ATCC BAA-868) (Agrobacterium radiobacter)

Class: Sulfur metabolism

Sub-pathway: sulfite from sulfate
Step 1 of 3: Sulfate adenylyltransferase subunit 2, gene cysD (Arad_1343), UniProt B9JB96, EC 2.7.7.4
  sulfate + ATP + H(+) = adenosine 5'-phosphosulfate + diphosphate [RHEA:18133]
  Evidence for the pathway: by sequence model
Step 1 of 3: Sulfate adenylyltransferase subunit 1, gene cysN (Arad_1342), UniProt B9JB95, EC 2.7.7.4
  sulfate + ATP + H(+) = adenosine 5'-phosphosulfate + diphosphate [RHEA:18133]
  Evidence for the pathway: by sequence model
